squalene--hopene cyclase
Rhea reaction RHEA:17637

Enzyme classification: EC 5.4.99.17, squalene--hopene cyclase
Equation: squalene = hop-22(29)-ene
Left side:
- squalene: CHEBI:15440; formula C30H50, charge 0; SMILES CC(C)=CCC/C(C)=C/CC/C(C)=C/CC/C=C(\C)CC/C=C(\C)CCC=C(C)C
Right side:
- hop-22(29)-ene: CHEBI:4648; formula C30H50, charge 0; SMILES C=C(C)[C@H]1CC[C@]2(C)[C@H]3CC[C@@H]4[C@@]5(C)CCCC(C)(C)[C@@H]5CC[C@@]4(C)[C@]3(C)CC[C@@H]12
Reaction SMILES (left to right): CC(C)=CCC/C(C)=C/CC/C(C)=C/CC/C=C(\C)CC/C=C(\C)CCC=C(C)C>>[H][C@]12CC[C@@]3([H])[C@@](C)(CC[C@@]4([H])C(C)(C)CCC[C@]34C)[C@]1(C)CC[C@@]1([H])[C@@H](C(=C)C)CC[C@]21C
Status: approved, chemically balanced.
Gene Ontology function: GO:0051007 squalene-hopene cyclase activity
Cross-references: MetaCyc 5.4.99.17-RXN; M-CSA M0254; KEGG R07322

Enzymes curated in Swiss-Prot (5 proteins, 5 organisms):
- Alicyclobacillus acidocaldarius subsp. acidocaldarius (strain ATCC 27009 / DSM 446 / BCRC 14685 / JCM 5260 / KCTC 1825 / NBRC 15652 / NCIMB 11725 / NRRL B-14509 / 104-IA) (Bacillus acidocaldarius): shc, Squalene--hopene cyclase (P33247; physiological direction left-to-right; experimental; PMID:12031670, PMID:2253626)
- Bradyrhizobium diazoefficiens (strain JCM 10833 / BCRC 13528 / IAM 13628 / NBRC 14792 / USDA 110): shc, Squalene--hopene cyclase (P54924)
- Schizosaccharomyces japonicus (strain yFS275 / FY16936) (Fission yeast): shc1, Squalene-hopene cyclase (B6K412; physiological direction left-to-right; curator inference; PMID:34353908)
- Sinorhizobium fredii (strain NBRC 101917 / NGR234): shc, Probable squalene--hopene cyclase (P55348)
- Zymomonas mobilis subsp. mobilis (strain ATCC 31821 / ZM4 / CP4): shc, Squalene--hopene cyclase (P33990)

Literature: PMID:21531832, PMID:37416896, PMID:9931258, PMID:23485581
